Increase, Mitochondrial dysfunction leads to Apoptotic cell death
Key event relationship 3152, AOP-Wiki
Upstream event: Increase, Mitochondrial dysfunction
Downstream event: Apoptotic cell death

Part of:
- Immune mediated hepatitis (AOP 362)